CLNS1A (Homo sapiens): relations recorded in Comparative Toxicogenomics Database
Gene-to-gene relations here were derived automatically, often by joining two papers through a shared chemical. They need not mean that one gene acts on the other.

CLNS1A has its expression controlled by FGF2 [PMID 37664457].
CLNS1A has its state changed by AQP7 [PMID 11972053, 32406909]; AQP9 [PMID 11972053, 19341753, 32406909]; AS3MT [PMID 28537708, 32406909]; CTSL [PMID 23968587, 32406909]; GSTO1 [PMID 16930657, 32406909]; OGA; PNP [PMID 12928150, 19248796, 32406909]; SLCO1B1 [PMID 16479312, 32406909].
CLNS1A is affected by FR900359 [PMID 37730182]; N(alpha)-methyl-L-tryptophan [PMID 31054353]; Zinc deficiency [PMID 22171008]; all-trans-retinoic acid [PMID 33167477]; aristolochic acid A [PMID 33212167]; arsenite(3-) [PMID 32406909]; benzo[a]pyrene diol epoxide I [PMID 20018196]; bisphenol A [PMID 37567409]; cadmium atom [PMID 35301059]; cadmium dichloride [PMID 12160620, 33453195]; caffeine [PMID 35688186]; copper(II) sulfate [PMID 19549813]; dicrotophos [PMID 28302478]; disodium selenite [PMID 18175754]; doxorubicin [PMID 29803840]; enzyme inhibitor [PMID 23301498]; ivermectin [PMID 32959892]; okadaic acid [PMID 19397276]; paracetamol [PMID 21420995, 33387578]; sarin [PMID 19522546].
CLNS1A is in a complex with G3BP1.